Regulated entity: POLG
Type: protein
Organism: Homo sapiens
Identifier: P54098
Protein name: DNA polymerase subunit gamma-1

Curated causal relations that act on it:
1. clofarabine (chemical) down-regulates the activity of POLG by chemical inhibition.
  Evidence (PMID 1707752; Homo sapiens): Effects of 2-Chloro-9-(2-deoxy-2-fluoro-β-d-arabinofuranosyl)adenine on K562 Cellular Metabolism and the Inhibition of Human Ribonucleotide Reductase and DNA Polymerases by Its 5′-Triphosphate.The effect of Cl-F-ara-ATP on human DNA polymerases alpha, beta, and gamma isolated from K562 cells grown in culture was determined and compared with those of Cl-dATP and 9-beta-D-arabinofuranosyl-2-fluoroadenine triphosphate (F-ara-ATP). Cl-F-ara-ATP was a potent inhibitor of DNA polymerase alpha.Cl-F-ara-ATP was not a potent inhibitor of DNA polymerase beta, DNA polymerase gamma, or DNA primase.